2B. Retinoid X receptors
Class: nuclear hormone receptor

Members:
1. Retinoid X receptor-α: RXRA (retinoid X receptor alpha)
2. Retinoid X receptor-β: RXRB (retinoid X receptor beta)
3. Retinoid X receptor-γ: RXRG (retinoid X receptor gamma)